Reaction: 2-methoxy-6-(all-trans-octaprenyl)phenol + H(+) + O2 + NADPH = 2-methoxy-6-(all-trans-octaprenyl)benzene-1,4-diol + NADP(+) + H2O
Mass and charge balanced.
Compounds:
- 2-methoxy-6-(all-trans-octaprenyl)phenol (MNXM1368664; chebi:1235), C47H72O2, charge 0, SMILES COC1=CC=CC(C/C=C(\C)CC/C=C(\C)CC/C=C(\C)CC/C=C(\C)CC/C=C(\C)CC/C=C(\C)CC/C=C(\C)CCC=C(C)C)=C1O
- H(+) (MNXM1; mnx:PROTON), H, charge 1, SMILES [H+]
- O2 (MNXM735438; chebi:15379), O2, charge 0, SMILES O=O
- NADPH (MNXM738702; chebi:57783), C21H26N7O17P3, charge -4, SMILES NC(=O)C1=CN([C@@H]2O[C@H](COP(=O)([O-])OP(=O)([O-])OC[C@H]3O[C@@H](N4C=NC5=C4N=CN=C5N)[C@H](OP(=O)([O-])[O-])[C@@H]3O)[C@@H](O)[C@H]2O)C=CC1
- 2-methoxy-6-(all-trans-octaprenyl)benzene-1,4-diol (MNXM1372539; chebi:60655), C47H72O3, charge 0, SMILES COC1=C(O)C(C/C=C(\C)CC/C=C(\C)CC/C=C(\C)CC/C=C(\C)CC/C=C(\C)CC/C=C(\C)CC/C=C(\C)CCC=C(C)C)=CC(O)=C1
- NADP(+) (MNXM5; chebi:58349), C21H25N7O17P3, charge -3, SMILES NC(=O)C1=CC=C[N+]([C@@H]2O[C@H](COP(=O)([O-])OP(=O)([O-])OC[C@H]3O[C@@H](N4C=NC5=C4N=CN=C5N)[C@H](OP(=O)([O-])[O-])[C@@H]3O)[C@@H](O)[C@H]2O)=C1
- H2O (WATER; mnx:WATER), H2O, charge 0, SMILES [H]O[H]

The same reaction in each source database:
- MetaCyc: 2-methoxy-6-(all-trans-octaprenyl)phenol + dioxygen + NADPH + H+ => 2-methoxy-6-all trans-octaprenyl-1,4-benzoquinol + H2O + NADP+
- Rhea: 2-methoxy-6-(all-trans-octaprenyl)phenol + NADPH + O2 + H(+) = 2-methoxy-6-(all-trans-octaprenyl)benzene-1,4-diol + NADP(+) + H2O
- ModelSEED: NADPH + O2 + H+ + 2-Octaprenyl-6-methoxyphenol = H2O + NADP + 2-Octaprenyl-6-methoxy-1,4-benzoquinol

Names: 2-OCTAPRENYL-6-METHOXYPHENOL-HYDROX-RXN.c
EC numbers: 1.14.13.-; 1.14.13.M56
Source identifiers: MetaCyc 2-OCTAPRENYL-6-METHOXYPHENOL-HYDROX-RXN, Rhea 29407, ModelSEED rxn17394
MetaNetX MNXR196450
